Metabolic Analysis of Wild-type Escherichia coli and a Pyruvate Dehydrogenase Complex (PDHC)-deficient Derivative Reveals the Role of PDHC in the Fermentative Metabolism of Glucose
Metabolic Analysis of Wild-type Escherichia coli and a Pyruvate Dehydrogenase Complex (PDHC)-deficient Derivative Reveals the Role of PDHC in the Fermentative Metabolism of Glucose. Abhishek Murarka, et al. J Biol Chem. 2010 Oct 8;285(41):31548-31558. PMC2951229, FIGURE 4

Carbon backbone rearrangement during the metabolism of glucose through the EMP and pentose phosphate (PP) pathways and its effect on the labeling pattern and fractions of intact versus broken fragments of pyruvate, phosphoenolpyruvate, and 3-phosphoglycerate. For simplicity, only irreversible routes are depicted. A 12.5, 25, and 62.5% mixture of uniformly labeled, C1-labeled, and unlabeled glucose, respectively, was used for this illustration. Labeled and unlabeled carbon atoms are illustrated by filled and open circles, respectively. Carbon atoms connected by − represent intact fragments arising from source glucose molecule and absence of – between two carbon atoms represents a broken bond. The numbers next to a molecule represent the total number of that species formed when 15 molecules of uniformly labeled, 30 molecules of C1-labeled, and 75 molecules of unlabeled glucose were processed through the EMP or pentose phosphate pathways. As in the example shown, there is no direct carbon backbone rearrangement between glyceraldehyde 3-phosphate (T3P), 3-phosphoglycerate (3PG), phosphoenolpyruvate (PEP), and pyruvate (PYR); the numbers will be the same for these four metabolites. The fi values shown in rectangular boxes depict the fraction of intact and broken carbon fragments relative to the central carbon atoms of the aforementioned metabolites (see text for definition of fi). Two sets of fi values are shown, one for the case when these metabolites are generated via the EMP pathway (left box) and the other one when they are generated through the PPP (right box). Also shown in a rounded box is the interconversion of serine, glycine, and one-carbon (1-C) units, which is the major source of glycine and 1-C units for cellular metabolism (). The reversible conversion of pyruvate to acetyl-CoA via PFL is included in the same box.
